Pathway figure: Signaling mechanisms driving activity-dependent transcription of immediate early genes and late-response genes
Paper: Activity-regulated transcription: Bridging the gap between neural activity and behavior. Ee-Lynn Yap, et al. Neuron. 2018 Oct 24;100(2):330-348. PMC6223657, F1

Caption: Neurotransmitter signaling leads to the generation of action potentials in the neuron. Membrane depolarization induces the opening of L-type voltage-sensitive calcium channels (L-VSCCs). Stimulus-dependent calcium entry via L-VSCCs preferentially leads to the activation of the Ras-MAPK pathway, calcium/calmodulin-dependent protein kinases, and calcineurin-dependent signaling. Note that calcium influx can also occur via activation of NMDA receptors. Decades of work from numerous laboratories have elucidated the molecular mechanisms of these calcium-dependent signaling cascades, which have been simplified in this schematic. Cell type-specific differences in signaling mechanisms that are not illustrated here have also been described (e.g., see ). These pathways lead to activation of preexisting transcription factors CREB, SRF/ELK, and MEF2, which regulate the expression of immediate early genes (IEGs) such as Fos. Many IEGs encode transcription factors that regulate a subsequent wave of late-response genes, which have now been shown to be cell type-specific.
